C2H2 transcription facotor
KEGG ortholog K21544
Symbol: NSF1, BCR1, DVRA

[Functional classification]
- KEGG Orthology (KO) > Brite Hierarchies > Protein families: genetic information processing > Transcription factors
- Transcription factors > Eukaryotic type > Zinc finger > Cys2His2 others

[Genes in model organisms]
- Saccharomyces cerevisiae (budding yeast): USV1

[Cross-references]
- COG: COG5048

[References]
- Hlynialuk C et al. Nsf1/Ypl230w participates in transcriptional activation during non-fermentative growth and in response to salt stress in Saccharomyces cerevisiae. Microbiology 154:2482-91 (2008) PMID:18667581
- Nobile CJ et al. Critical role of Bcr1-dependent adhesins in C. albicans biofilm formation in vitro and in vivo. PLoS Pathog 2:e63 (2006) PMID:16839200
- Ejzykowicz DE et al. Role of Aspergillus fumigatus DvrA in host cell interactions and virulence. Eukaryot Cell 9:1432-40 (2010) PMID:20675576
